MNXR176378: RXN-12361.c

Reaction: 2 CO2 (MNXM13) + acetoacetyl-[acp] (MNXM727386) + ACP (MNXM740696) = 2 Malonyl-acyl-carrierprotein- (MNXM731940)
Not balanced or not checked.
Compounds:
- CO2 (MNXM13; chebi:16526), CO2, charge 0, SMILES O=C=O
- acetoacetyl-[acp] (MNXM727386; chebi:2393), C4H5O2S*, charge 0, SMILES [*]SC(=O)CC(C)=O
- ACP (MNXM740696; seedM:cpd11493)
- Malonyl-acyl-carrierprotein- (MNXM731940; seedM:cpd11492)
EC numbers: 2.3.1.-

The same reaction in each source database:
- ModelSEED rxn22820 (RXN-12361.c): 2 Malonyl-acyl-carrierprotein- = 2 CO2 + Acetoacetyl-ACP + ACP
- ModelSEED rxn22821 (RXN-12361.m): 2 Malonyl-acyl-carrierprotein- = 2 CO2 + Acetoacetyl-ACP + ACP
